Reaction: 3-hydroxypropanal (MNXM1526) + H(+) (MNXM1) + NADPH (MNXM738702) = propane-1,3-diol (MNXM2861) + NADP(+) (MNXM5)
Mass and charge balanced.
Compounds:
- 3-hydroxypropanal (MNXM1526; chebi:17871), C3H6O2, charge 0, SMILES O=CCCO
- H(+) (MNXM1; mnx:PROTON), H, charge 1, SMILES [H+]
- NADPH (MNXM738702; chebi:57783), C21H26N7O17P3, charge -4, SMILES NC(=O)C1=CN([C@@H]2O[C@H](COP(=O)([O-])OP(=O)([O-])OC[C@H]3O[C@@H](N4C=NC5=C4N=CN=C5N)[C@H](OP(=O)([O-])[O-])[C@@H]3O)[C@@H](O)[C@H]2O)C=CC1
- propane-1,3-diol (MNXM2861; chebi:16109), C3H8O2, charge 0, SMILES OCCCO
- NADP(+) (MNXM5; chebi:58349), C21H25N7O17P3, charge -3, SMILES NC(=O)C1=CC=C[N+]([C@@H]2O[C@H](COP(=O)([O-])OP(=O)([O-])OC[C@H]3O[C@@H](N4C=NC5=C4N=CN=C5N)[C@H](OP(=O)([O-])[O-])[C@@H]3O)[C@@H](O)[C@H]2O)=C1

The same reaction in each source database:
- BiGG: Nicotinamide adenine dinucleotide phosphate + 1,3-Propanediol = H+ + Nicotinamide adenine dinucleotide phosphate - reduced + 3-Hydroxypropanal
- MetaCyc: 1,3-propanediol + NADP+ <=> 3-hydroxypropanal + NADPH + H+
- Rhea: propane-1,3-diol + NADP(+) = 3-hydroxypropanal + NADPH + H(+)
- ModelSEED: NADPH + H+ + 3-Hydroxypropanal = NADP + 1,3-Propanediol

Names: 1,3-propanediol dehydrogenase; RXN0-6487.c
EC numbers: 1.1.1; 1.1.1.-
Source identifiers: BiGG 13PPDH2, MetaCyc RXN0-6487, Rhea 35599, ModelSEED rxn26410
MetaNetX MNXR123302
